Air Pollutants (part 49 of 72)
Homo sapiens, Comparative Toxicogenomics Database, MeSH D000393

- [Air Pollutants results in increased abundance of Ozone] which affects the expression of RAB4B-EGLN2 mRNA (PMID 35430440)
- [Air Pollutants results in increased abundance of Particulate Matter] which results in increased expression of RAB5A mRNA (PMID 38156290)
- [Smoke results in increased abundance of Air Pollutants] which results in decreased expression of RAB5A mRNA (PMID 38245732)
- [Air Pollutants results in increased abundance of [Acrolein co-treated with methacrylaldehyde co-treated with alpha-pinene co-treated with Ozone]] which results in increased oxidation of RAB5C mRNA (PMID 32699268)
- [Air Pollutants results in increased abundance of Ozone] which affects the expression of RAB5C mRNA (PMID 35430440)
- [Air Pollutants results in increased abundance of Particulate Matter] which results in increased expression of RAB5C mRNA (PMID 37586242)
- [Air Pollutants results in increased abundance of Particulate Matter] which results in decreased expression of RAB6B mRNA (PMID 38156290)
- [Air Pollutants results in increased abundance of Particulate Matter analog] which results in decreased expression of RAB7B mRNA (PMID 38156290)
- [Air Pollutants results in increased abundance of Particulate Matter] which results in decreased expression of RAB7B mRNA (PMID 38156290)
- [Air Pollutants results in increased abundance of Ozone] which affects the expression of RAB8B mRNA (PMID 35430440)
- [Air Pollutants results in increased abundance of Particulate Matter] which results in decreased expression of RABAC1 mRNA (PMID 37586242)
- [Air Pollutants results in increased abundance of [Acrolein co-treated with methacrylaldehyde co-treated with alpha-pinene co-treated with Ozone]] which results in increased expression of RABEP2 mRNA (PMID 32699268)
- [Air Pollutants results in increased abundance of Particulate Matter] which results in decreased expression of RABEP2 mRNA (PMID 38156290)
- [Air Pollutants results in increased abundance of Particulate Matter analog] which results in increased expression of RABEPK mRNA (PMID 38156290)
- [Air Pollutants results in increased abundance of Particulate Matter] which results in increased expression of RABEPK mRNA (PMID 38156290)
- [Air Pollutants results in increased abundance of Ozone] which affects the expression of RABGAP1L mRNA (PMID 35430440)
- [Air Pollutants results in increased abundance of Particulate Matter] which results in increased expression of RABGEF1P1 mRNA (PMID 37586242)
- [Air Pollutants results in increased abundance of [Acrolein co-treated with methacrylaldehyde co-treated with alpha-pinene co-treated with Ozone]] which results in increased oxidation of RABGGTA mRNA (PMID 32699268)
- [Air Pollutants results in increased abundance of Ozone] which affects the expression of RABGGTB mRNA (PMID 35430440)
- [Smoke results in increased abundance of Air Pollutants] which results in increased expression of RABL2A mRNA (PMID 38245732)
- [Smoke results in increased abundance of Air Pollutants] which results in increased expression of RABL2B mRNA (PMID 38245732)
- [[Coal results in increased abundance of Smoke] which results in increased abundance of Air Pollutants] which results in decreased expression of RABL3 mRNA (PMID 26468118)
- [Air Pollutants results in increased abundance of Ozone] which affects the expression of RABL6 mRNA (PMID 35430440)
- [[Coal results in increased abundance of Smoke] which results in increased abundance of Air Pollutants] which results in decreased expression of RAC1 mRNA (PMID 26468118)
- [Air Pollutants results in increased abundance of [Acrolein co-treated with methacrylaldehyde co-treated with alpha-pinene co-treated with Ozone]] which results in increased oxidation of RAC2 mRNA (PMID 32699268)
- [Air Pollutants results in increased abundance of Particulate Matter] which results in decreased expression of RAC3 mRNA (PMID 38156290)
- [Air Pollutants results in increased abundance of [Acrolein co-treated with methacrylaldehyde co-treated with alpha-pinene co-treated with Ozone]] which results in increased oxidation of RACGAP1 mRNA (PMID 32699268)
- [Air Pollutants results in increased abundance of Particulate Matter] which results in decreased expression of RACGAP1 mRNA (PMID 37586242)
- [Air Pollutants results in increased abundance of [Acrolein co-treated with methacrylaldehyde co-treated with alpha-pinene co-treated with Ozone]] which results in decreased expression of and results in increased oxidation of RAD17 mRNA (PMID 32699268)
- [Air Pollutants results in increased abundance of Particulate Matter] which results in decreased expression of RAD21 mRNA (PMID 26298100, 38156290)
- [Air Pollutants results in increased abundance of [Acrolein co-treated with methacrylaldehyde co-treated with alpha-pinene co-treated with Ozone]] which results in increased oxidation of RAD23A mRNA (PMID 32699268)
- [Air Pollutants results in increased abundance of Particulate Matter] which results in decreased expression of RAD23B mRNA (PMID 37586242)
- [Air Pollutants results in increased abundance of [Acrolein co-treated with methacrylaldehyde co-treated with alpha-pinene co-treated with Ozone]] which results in decreased expression of and results in increased oxidation of RAD50 mRNA (PMID 32699268)
- [Air Pollutants results in increased abundance of Particulate Matter] which results in decreased expression of RAD51 mRNA (PMID 37586242)
- [Air Pollutants results in increased abundance of Particulate Matter] which results in decreased expression of RAD51AP1 mRNA (PMID 37586242)
- [Air Pollutants results in increased abundance of Ozone] which affects the expression of RAD51D mRNA (PMID 35430440)
- [Air Pollutants results in increased abundance of [Acrolein co-treated with methacrylaldehyde co-treated with alpha-pinene co-treated with Ozone]] which results in increased oxidation of RAD54B mRNA (PMID 32699268)
- [Air Pollutants results in increased abundance of Particulate Matter] which results in increased expression of RAD54L2 mRNA (PMID 38156290)
- [Air Pollutants results in increased abundance of Ozone] which affects the expression of RAE1 mRNA (PMID 35430440)
- [Air Pollutants results in increased abundance of Particulate Matter] which results in decreased expression of RAET1G mRNA (PMID 38156290)
- [Air Pollutants results in increased abundance of Ozone] which affects the methylation of RAET1L gene (PMID 35835166)
- 2-methoxy-N-(3-(4-((3-methyl-4-((6-methyl-3-pyridinyl)oxy)phenyl)amino)-6-quinazolinyl)-2-propenyl)acetamide inhibits the reaction [[Air Pollutants results in increased abundance of Particulate Matter] which results in increased phosphorylation of RAF1 protein] (PMID 36442402)
- [Air Pollutants results in increased abundance of Particulate Matter] which results in increased expression of and results in increased phosphorylation of RAF1 protein (PMID 36442402)
- [Air Pollutants results in increased abundance of Particulate Matter] which results in increased expression of RAF1 mRNA (PMID 36442402)
- AST 1306 inhibits the reaction [[Air Pollutants results in increased abundance of Particulate Matter] which results in increased phosphorylation of RAF1 protein] (PMID 36442402)
- [AZD 8931 co-treated with AST 1306] inhibits the reaction [[Air Pollutants results in increased abundance of Particulate Matter] which results in increased expression of and results in increased phosphorylation of RAF1 protein] (PMID 36442402)
- Erlotinib Hydrochloride inhibits the reaction [[Air Pollutants results in increased abundance of Particulate Matter] which results in increased phosphorylation of RAF1 protein] (PMID 36442402)
- [Air Pollutants results in increased abundance of Particulate Matter] which results in decreased expression of RAI14 mRNA (PMID 37586242)
- [Air Pollutants results in increased abundance of Particulate Matter] which results in decreased expression of RALA mRNA (PMID 37586242)
- [Air Pollutants results in increased abundance of Ozone] which affects the expression of RALGAPA2 mRNA (PMID 35430440)
- [Air Pollutants results in increased abundance of Particulate Matter] which results in decreased expression of RALGAPA2 mRNA (PMID 38156290)
- [Air Pollutants results in increased abundance of [Acrolein co-treated with methacrylaldehyde co-treated with alpha-pinene co-treated with Ozone]] which results in increased expression of RALGDS mRNA (PMID 32699268)
- [Air Pollutants results in increased abundance of Particulate Matter analog] which results in increased expression of RALGDS mRNA (PMID 38156290)
- [Smoke results in increased abundance of Air Pollutants] which results in increased expression of RALGPS1 mRNA (PMID 38245732)
- [Air Pollutants results in increased abundance of Particulate Matter] which results in decreased expression of RAMAC mRNA (PMID 37586242)
- [Air Pollutants results in increased abundance of Particulate Matter analog] which results in decreased expression of RAMP1 mRNA (PMID 38156290)
- [Air Pollutants results in increased abundance of Particulate Matter] which results in decreased expression of RAMP1 mRNA (PMID 38156290)
- [Air Pollutants results in increased abundance of Particulate Matter] which results in increased expression of RAMP2 mRNA (PMID 37586242)
- [Air Pollutants results in increased abundance of Particulate Matter] which results in decreased expression of RAMP3 mRNA (PMID 38200189)
- [Air Pollutants results in increased abundance of Particulate Matter] which results in decreased expression of RAN mRNA (PMID 37586242)
- [Air Pollutants results in increased abundance of [Acrolein co-treated with methacrylaldehyde co-treated with alpha-pinene co-treated with Ozone]] which results in increased oxidation of RANBP3 mRNA (PMID 32699268)
- [Smoke results in increased abundance of Air Pollutants] which results in increased expression of RANBP3 mRNA (PMID 38245732)
- [Air Pollutants results in increased abundance of Particulate Matter] which results in decreased expression of RANBP3-DT mRNA (PMID 38156290)
- [Air Pollutants results in increased abundance of Particulate Matter] which results in decreased expression of RANBP6 mRNA (PMID 37586242)
- [Smoke results in increased abundance of Air Pollutants] which results in decreased expression of RAP1A mRNA (PMID 38245732)
- [Air Pollutants results in increased abundance of [Acrolein co-treated with methacrylaldehyde co-treated with alpha-pinene co-treated with Ozone]] which results in increased oxidation of RAP1B mRNA (PMID 32699268)
- [Air Pollutants results in increased abundance of Particulate Matter] which results in decreased expression of RAP1B mRNA (PMID 37586242)
- [Air Pollutants results in increased abundance of Ozone] which affects the expression of RAP1GAP2 mRNA (PMID 35430440)
- [Air Pollutants results in increased abundance of [Acrolein co-treated with methacrylaldehyde co-treated with alpha-pinene co-treated with Ozone]] which results in decreased expression of and results in increased oxidation of RAP1GDS1 mRNA (PMID 32699268)
- [Air Pollutants results in increased abundance of Particulate Matter] which results in decreased expression of RAP1GDS1 mRNA (PMID 37586242)
- [Air Pollutants results in increased abundance of Particulate Matter] which results in decreased expression of RAP2C mRNA (PMID 37586242)
- [Air Pollutants results in increased abundance of Ozone] which affects the expression of RAPGEF1 mRNA (PMID 35430440)
- [Air Pollutants results in increased abundance of Particulate Matter] which results in increased expression of RAPGEF5 mRNA (PMID 37586242)
- [Air Pollutants results in increased abundance of [Acrolein co-treated with methacrylaldehyde co-treated with alpha-pinene co-treated with Ozone]] which results in increased oxidation of RAPGEF6 mRNA (PMID 32699268)
- [Air Pollutants results in increased abundance of Particulate Matter] which results in decreased expression of RAPGEF6 mRNA (PMID 37586242)
- [Air Pollutants results in increased abundance of Ozone] which affects the expression of RAPGEFL1 mRNA (PMID 35430440)
- [Smoke results in increased abundance of Air Pollutants] which results in increased expression of RAPGEFL1 mRNA (PMID 38245732)
- [Air Pollutants results in increased abundance of Ozone] which affects the expression of RAPSN mRNA (PMID 35430440)
- [Air Pollutants results in increased abundance of Ozone] which affects the expression of RARA mRNA (PMID 35430440)
- [Air Pollutants results in increased abundance of Particulate Matter] which results in increased expression of RARA mRNA (PMID 37586242)
- [Air Pollutants results in increased abundance of Particulate Matter] which results in decreased expression of RARA-AS1 mRNA (PMID 38156290)
- [Air Pollutants results in increased abundance of Particulate Matter analog] which results in decreased expression of RARG mRNA (PMID 38156290)
- [Air Pollutants results in increased abundance of Particulate Matter] which results in decreased expression of RARG mRNA (PMID 38156290)
- [Smoke results in increased abundance of Air Pollutants] which results in decreased expression of RARRES1 mRNA (PMID 38245732)
- [Air Pollutants results in increased abundance of Particulate Matter] which results in decreased expression of RARRES2 mRNA (PMID 38156290)
- [Smoke results in increased abundance of Air Pollutants] which results in increased expression of RARRES2 mRNA (PMID 38245732)
- [Air Pollutants results in increased abundance of Ozone] which affects the expression of RARS mRNA (PMID 35430440)
- [Air Pollutants results in increased abundance of Particulate Matter] which results in decreased expression of RARS1 mRNA (PMID 37586242)
- [Air Pollutants results in increased abundance of Particulate Matter] which results in decreased expression of RASA1 mRNA (PMID 37586242)
- [Air Pollutants results in increased abundance of Ozone] which affects the expression of RASA2 mRNA (PMID 35430440)
- [[Coal results in increased abundance of Smoke] which results in increased abundance of Air Pollutants] which results in increased expression of RASA3 mRNA (PMID 26468118)
- [Air Pollutants results in increased abundance of Ozone] which affects the expression of RASAL3 mRNA (PMID 35430440)
- [Air Pollutants results in increased abundance of Particulate Matter] which results in increased expression of RASAL3 mRNA (PMID 37586242)
- [Air Pollutants results in increased abundance of Particulate Matter] which results in increased expression of RASEF mRNA (PMID 37586242)
- [Air Pollutants results in increased abundance of Particulate Matter] which results in increased expression of RASGEF1B mRNA (PMID 37586242)
- [Air Pollutants results in increased abundance of Particulate Matter] which results in decreased expression of RASGRF2 mRNA (PMID 37586242)
- [Air Pollutants results in increased abundance of Ozone] which affects the expression of RASGRP2 mRNA (PMID 35430440)
- [Air Pollutants results in increased abundance of Ozone] which affects the expression of RASGRP4 mRNA (PMID 35430440)
- [Air Pollutants results in increased abundance of Particulate Matter] which results in increased expression of RASL11A mRNA (PMID 37586242)
- [Air Pollutants results in increased abundance of Particulate Matter] which results in decreased expression of RASSF1 mRNA (PMID 37586242)
- [Air Pollutants results in increased abundance of Ozone] which results in increased expression of RASSF2 mRNA (PMID 26035830)
- [Air Pollutants results in increased abundance of Particulate Matter] which results in decreased expression of RASSF3 mRNA (PMID 37586242)
- [Smoke results in increased abundance of Air Pollutants] which results in decreased expression of RASSF4 mRNA (PMID 38245732)
- [Air Pollutants results in increased abundance of Particulate Matter analog] which results in decreased expression of RASSF7 mRNA (PMID 38156290)
- [Air Pollutants results in increased abundance of Particulate Matter] which results in decreased expression of RASSF7 mRNA (PMID 38156290)
- [[Coal results in increased abundance of Smoke] which results in increased abundance of Air Pollutants] which results in increased expression of RASSF8 mRNA (PMID 26468118)
- [Air Pollutants results in increased abundance of Ozone] which affects the expression of RAVER1 mRNA (PMID 35430440)
- [Air Pollutants results in increased abundance of Particulate Matter] which results in increased expression of RAVER1 mRNA (PMID 37586242)
- [Air Pollutants results in increased abundance of [Acrolein co-treated with methacrylaldehyde co-treated with alpha-pinene co-treated with Ozone]] which results in increased expression of RAVER2 mRNA (PMID 32699268)
- [Air Pollutants results in increased abundance of [Acrolein co-treated with methacrylaldehyde co-treated with alpha-pinene co-treated with Ozone]] which results in increased oxidation of RB1 mRNA (PMID 32699268)
- [Air Pollutants results in increased abundance of Particulate Matter] which results in decreased expression of RB1CC1 mRNA (PMID 37586242)
- [Air Pollutants results in increased abundance of Particulate Matter] which results in increased expression of RB1-DT mRNA (PMID 37586242)
- [[Coal results in increased abundance of Smoke] which results in increased abundance of Air Pollutants] which results in decreased expression of RBAK mRNA (PMID 26468118)
- [Air Pollutants results in increased abundance of Particulate Matter] which results in decreased expression of RBBP5 mRNA (PMID 37586242)
- [Air Pollutants results in increased abundance of Particulate Matter] which results in decreased expression of RBBP7 mRNA (PMID 37586242)
- [[Coal results in increased abundance of Smoke] which results in increased abundance of Air Pollutants] which results in decreased expression of RBBP8 mRNA (PMID 26468118)
- [Smoke results in increased abundance of Air Pollutants] which results in decreased expression of RBBP8 mRNA (PMID 38245732)
- [Air Pollutants results in increased abundance of Particulate Matter] which results in increased expression of RBBP8NL mRNA (PMID 37586242)
- [Air Pollutants results in increased abundance of Ozone] which affects the expression of RBCK1 mRNA (PMID 35430440)
- [Air Pollutants results in increased abundance of [Acrolein co-treated with methacrylaldehyde co-treated with alpha-pinene co-treated with Ozone]] which results in increased expression of RBFOX2 mRNA (PMID 32699268)
- [Air Pollutants results in increased abundance of Particulate Matter] which results in decreased expression of RBIS mRNA (PMID 37586242)
- [Smoke results in increased abundance of Air Pollutants] which results in decreased expression of RBIS mRNA (PMID 38245732)
- [Air Pollutants results in increased abundance of Ozone] which affects the expression of RBKS mRNA (PMID 35430440)
- [Air Pollutants results in increased abundance of Particulate Matter analog] which results in increased expression of RBKS mRNA (PMID 38156290)
- [[Coal results in increased abundance of Smoke] which results in increased abundance of Air Pollutants] which results in decreased expression of RBKS mRNA (PMID 26468118)
- [Smoke results in increased abundance of Air Pollutants] which results in increased expression of RBKS mRNA (PMID 38245732)
- [Air Pollutants results in increased abundance of Ozone] which affects the expression of RBM10 mRNA (PMID 35430440)
- [Air Pollutants results in increased abundance of Ozone] which affects the expression of RBM12 mRNA (PMID 35430440)
- [Air Pollutants results in increased abundance of [Acrolein co-treated with methacrylaldehyde co-treated with alpha-pinene co-treated with Ozone]] which results in increased expression of RBM14 mRNA (PMID 32699268)
- [Air Pollutants results in increased abundance of [Acrolein co-treated with methacrylaldehyde co-treated with alpha-pinene co-treated with Ozone]] which results in increased oxidation of RBM15 mRNA (PMID 32699268)
- [Air Pollutants results in increased abundance of Ozone] which affects the expression of RBM18 mRNA (PMID 35430440)
- [Air Pollutants results in increased abundance of Particulate Matter] which results in decreased expression of RBM18 mRNA (PMID 37586242)
- [Air Pollutants results in increased abundance of Ozone] which affects the expression of RBM19 mRNA (PMID 35430440)
- [Smoke results in increased abundance of Air Pollutants] which results in increased expression of RBM19 mRNA (PMID 38245732)
- [Air Pollutants results in increased abundance of [Acrolein co-treated with methacrylaldehyde co-treated with alpha-pinene co-treated with Ozone]] which results in increased oxidation of RBM22 mRNA (PMID 32699268)
- [Air Pollutants results in increased abundance of Particulate Matter] which results in decreased expression of RBM23 mRNA (PMID 37586242)
- [Air Pollutants results in increased abundance of Particulate Matter] which results in decreased expression of RBM24 mRNA (PMID 37586242)
- [Air Pollutants results in increased abundance of Particulate Matter] which results in increased expression of RBM26-AS1 mRNA (PMID 38156290)
- [Air Pollutants results in increased abundance of Particulate Matter] which results in decreased expression of RBM3 mRNA (PMID 37586242)
- [Air Pollutants results in increased abundance of Ozone] which affects the expression of RBM33 mRNA (PMID 35430440)
- [[Coal results in increased abundance of Smoke] which results in increased abundance of Air Pollutants] which results in decreased expression of RBM34 mRNA (PMID 26468118)
- [Smoke results in increased abundance of Air Pollutants] which results in increased expression of RBM38 mRNA (PMID 38245732)
- [Air Pollutants results in increased abundance of [Acrolein co-treated with methacrylaldehyde co-treated with alpha-pinene co-treated with Ozone]] which results in increased oxidation of RBM39 mRNA (PMID 32699268)
- [Smoke results in increased abundance of Air Pollutants] which results in decreased expression of RBM4 mRNA (PMID 38245732)
- [Air Pollutants results in increased abundance of [Acrolein co-treated with methacrylaldehyde co-treated with alpha-pinene co-treated with Ozone]] which results in increased oxidation of RBM42 mRNA (PMID 32699268)
- [Air Pollutants results in increased abundance of Particulate Matter] which results in decreased expression of RBM43 mRNA (PMID 37586242, 38156290)
- [Air Pollutants results in increased abundance of Ozone] which affects the expression of RBM45 mRNA (PMID 35430440)
- [Air Pollutants results in increased abundance of Particulate Matter] which results in decreased expression of RBM45 mRNA (PMID 37586242)
- [Air Pollutants results in increased abundance of [Acrolein co-treated with methacrylaldehyde co-treated with alpha-pinene co-treated with Ozone]] which results in increased oxidation of RBM47 mRNA (PMID 32699268)
- [Air Pollutants results in increased abundance of Ozone] which affects the expression of RBM47 mRNA (PMID 35430440)
- [Air Pollutants results in increased abundance of Particulate Matter] which results in decreased expression of RBM47 mRNA (PMID 38156290)
- [Air Pollutants results in increased abundance of Particulate Matter] which results in increased expression of RBM47 mRNA (PMID 37586242)
- [Air Pollutants results in increased abundance of Ozone] which affects the expression of RBM48 mRNA (PMID 35430440)
- [[Coal results in increased abundance of Smoke] which results in increased abundance of Air Pollutants] which results in decreased expression of RBM48 mRNA (PMID 26468118)
- [Smoke results in increased abundance of Air Pollutants] which results in increased expression of RBM6 mRNA (PMID 38245732)
- [Air Pollutants results in increased abundance of Particulate Matter] which results in decreased expression of RBM7 mRNA (PMID 37586242)
- [[Coal results in increased abundance of Smoke] which results in increased abundance of Air Pollutants] which results in decreased expression of RBM7 mRNA (PMID 26468118)
- [Air Pollutants results in increased abundance of Particulate Matter] which results in decreased expression of RBMS2 mRNA (PMID 38156290)
- [Air Pollutants results in increased abundance of Particulate Matter] which results in decreased expression of RBMS3 mRNA (PMID 38156290)
- [Air Pollutants results in increased abundance of Particulate Matter] which results in increased expression of RBP7 mRNA (PMID 38156290)
- [Air Pollutants results in increased abundance of Particulate Matter] which results in increased expression of RBPMS2 mRNA (PMID 38156290)
- [Air Pollutants results in increased abundance of Ozone] which affects the expression of RBX1 mRNA (PMID 35430440)
- [Air Pollutants results in increased abundance of Particulate Matter] which results in decreased expression of RBX1 mRNA (PMID 38156290)
- [Air Pollutants results in increased abundance of Particulate Matter] which results in decreased expression of RCAN2 mRNA (PMID 37586242)
- [Air Pollutants results in increased abundance of [Acrolein co-treated with methacrylaldehyde co-treated with alpha-pinene co-treated with Ozone]] which results in increased oxidation of RCC1 mRNA (PMID 32699268)
- [Air Pollutants results in increased abundance of Ozone] which affects the expression of RCC1L mRNA (PMID 35430440)
- [Air Pollutants results in increased abundance of Particulate Matter] which results in decreased expression of RCHY1 mRNA (PMID 37586242)
- [Smoke results in increased abundance of Air Pollutants] which results in decreased expression of RCN1 mRNA (PMID 38245732)
- [Air Pollutants results in increased abundance of Particulate Matter] which results in decreased expression of RCN2 mRNA (PMID 37586242)
- [Smoke results in increased abundance of Air Pollutants] which results in decreased expression of RCN2 mRNA (PMID 38245732)
- [Air Pollutants results in increased abundance of Ozone] which affects the expression of RCN3 mRNA (PMID 35430440)
- [Air Pollutants results in increased abundance of Particulate Matter analog] which results in decreased expression of RCN3 mRNA (PMID 38156290)
- [Air Pollutants results in increased abundance of Particulate Matter] which results in decreased expression of RCN3 mRNA (PMID 38156290)
- [Air Pollutants results in increased abundance of Particulate Matter] which results in increased expression of RCN3 mRNA (PMID 37586242)
- [Air Pollutants results in increased abundance of [Acrolein co-treated with methacrylaldehyde co-treated with alpha-pinene co-treated with Ozone]] which results in increased oxidation of RCOR3 mRNA (PMID 32699268)
- [Air Pollutants results in increased abundance of Particulate Matter] which results in decreased expression of RCSD1 mRNA (PMID 38156290)
- [Air Pollutants results in increased abundance of Ozone] which affects the expression of RDH11 mRNA (PMID 35430440)
- [Air Pollutants results in increased abundance of Particulate Matter analog] which results in decreased expression of RDH16 mRNA (PMID 38156290)
- [Air Pollutants results in increased abundance of Particulate Matter] which results in decreased expression of RDH16 mRNA (PMID 38156290)
- [Air Pollutants results in increased abundance of [Acrolein co-treated with methacrylaldehyde co-treated with alpha-pinene co-treated with Ozone]] which results in increased expression of and results in increased oxidation of RDX mRNA (PMID 32699268)
- [Air Pollutants results in increased abundance of Nitrogen Dioxide] which affects the methylation of REC8 gene (PMID 38723642)
- [Air Pollutants results in increased abundance of Ozone] which affects the expression of REC8 mRNA (PMID 35430440)
- [Air Pollutants results in increased abundance of Particulate Matter] which affects the methylation of REC8 gene (PMID 38723642)
- [Air Pollutants results in increased abundance of Particulate Matter] which results in decreased expression of RECK mRNA (PMID 38156290)
- [Air Pollutants results in increased abundance of Particulate Matter] which results in decreased expression of RECQL mRNA (PMID 37586242)
- [Air Pollutants results in increased abundance of [Acrolein co-treated with methacrylaldehyde co-treated with alpha-pinene co-treated with Ozone]] which results in increased oxidation of REEP2 mRNA (PMID 32699268)
- [Air Pollutants results in increased abundance of Particulate Matter] which results in decreased expression of REEP3 mRNA (PMID 37586242)
- [Air Pollutants results in increased abundance of Ozone] which affects the expression of REEP5 mRNA (PMID 35430440)
- [Air Pollutants results in increased abundance of Particulate Matter] which results in decreased expression of REEP5 mRNA (PMID 37586242)
- [Air Pollutants results in increased abundance of Particulate Matter analog] which results in decreased expression of REEP6 mRNA (PMID 38156290)
- [Air Pollutants results in increased abundance of Particulate Matter] which results in decreased expression of REEP6 mRNA (PMID 38156290)
- [Air Pollutants results in increased abundance of Particulate Matter] which results in increased phosphorylation of RELA protein (PMID 29753072)
- dorsomorphin promotes the reaction [[Air Pollutants results in increased abundance of Particulate Matter] which results in increased phosphorylation of RELA protein] (PMID 29753072)
- [Smoke results in increased abundance of Air Pollutants] which results in increased expression of RELA protein (PMID 38245732)
- [TAB2 mRNA affects the susceptibility to [Air Pollutants results in increased abundance of Particulate Matter]] which results in increased expression of RELA protein modified form (PMID 34331613)
- [Air Pollutants results in increased abundance of Particulate Matter] which results in decreased expression of RELA-DT mRNA (PMID 38156290)
- [Air Pollutants results in increased abundance of Particulate Matter analog] which results in increased expression of RELB mRNA (PMID 38156290)
- [Air Pollutants results in increased abundance of Particulate Matter] which results in increased expression of RELB mRNA (PMID 38156290)
